Pathway figure: Convergence and Divergence: Signal Perception and Transduction Mechanisms of Cold Stress in Arabidopsis and Rice
Paper: Convergence and Divergence: Signal Perception and Transduction Mechanisms of Cold Stress in Arabidopsis and Rice. Xiaoshuang Wei, et al. Plants (Basel). 2021 Sep;10(9):1864. PMC8473081, F2
Automatic matches of the figure's words to Homo sapiens gene names (unchecked): ICE1, CCR1

Caption: Putative model of cold stress signaling networks toward freezing stress tolerance in Arabidopsis. The cold-induced calcium signature in the cytosol is recognized by the calcium sensor proteins, including CaM, CDPK, CBL1/CIPK7, and CAMAT3, as well as the bZIP transcription factor SGB1 pathway. In addition, CRLK1-MEK1-MKK1/2-MPK4/6 cascade, ROS signaling, and phospholipid signaling work together to regulate cold stress signaling, and many ICE1-DREB transcription activators and repressors have been identified to regulate the COR gene expressions, finally leading to freezing tolerance in Arabidopsis.
